L-arginine biosynthesis in Mycosarcoma maydis (Corn smut fungus) (Ustilago maydis)

Class: Amino-acid biosynthesis

Sub-pathway: L-ornithine and N-acetyl-L-glutamate from L-glutamate and N(2)-acetyl-L-ornithine (cyclic)
Step 1 of 1: Arginine biosynthesis bifunctional protein ArgJ, mitochondrial, gene UMAG_10308, UniProt P0CH65, EC 2.3.1.35, 2.3.1.1
  N(2)-acetyl-L-ornithine + L-glutamate = N-acetyl-L-glutamate + L-ornithine [RHEA:15349]
  L-glutamate + acetyl-CoA = N-acetyl-L-glutamate + CoA + H(+) [RHEA:24292]
  Location: Mitochondrion matrix
  Function: Catalyzes two activities which are involved in the cyclic version of arginine biosynthesis: the synthesis of acetylglutamate from glutamate and acetyl-CoA, and of ornithine by transacetylation between acetylornithine and glutamate.
  Evidence for the pathway: by sequence model

Sub-pathway: N(2)-acetyl-L-ornithine from L-glutamate
Step 1 of 4: Arginine biosynthesis bifunctional protein ArgJ, mitochondrial, gene UMAG_10308, UniProt P0CH65, EC 2.3.1.35, 2.3.1.1
  N(2)-acetyl-L-ornithine + L-glutamate = N-acetyl-L-glutamate + L-ornithine [RHEA:15349]
  L-glutamate + acetyl-CoA = N-acetyl-L-glutamate + CoA + H(+) [RHEA:24292]
  Location: Mitochondrion matrix
  Evidence for the pathway: by sequence model
